CCNB2: pathway-derived functional interactions
Reactome functional interaction network. Organism: Homo sapiens.

- CCNB2 acts on [catalysis] AAAS, AHCTF1, AURKB, B9D2, BIRC5, BORA, BUB1, BUB1B, BUB3, CDC20, CDCA5, CDCA8, CENPA, CENPC, CENPE, CENPF, CENPH, CENPI, CENPK, CENPL, CENPM, CENPN, CENPO, CENPP, CENPQ, CENPS, CENPT, CENPU, CKAP5, CLASP1, CLASP2, CLIP1, DSN1, DYNC1H1, DYNC1I1, DYNC1I2, DYNC1LI1, DYNC1LI2, DYNLL1, DYNLL2, ERCC6L, GOLGA2, GORASP1, INCENP, ITGB3BP, KIF18A, KIF2A, KIF2B, KIF2C, KNL1, KNTC1, LBR, MAD1L1, MAD2L1, MAPRE1, MIS12, NCAPD2, NCAPG, NCAPH, NDC1, NDC80, NDE1, NDEL1, NEK9, NSL1, NUDC, NUF2, NUP107, NUP133, NUP153, NUP155, NUP160, NUP188, NUP205, NUP210, NUP214, NUP35, NUP37, NUP42, NUP43, NUP50, NUP54, NUP58, NUP62, NUP85, NUP88, NUP93, NUP98, PAFAH1B1, PDS5A, PDS5B, PLK1, PMF1, POM121, POM121C, PPP1CC, RAB1A, RAD21, RAE1, RANBP2, RANGAP1, RCC2, RPS27, SEC13, SEH1L, SGO1, SGO2, SKA1, SKA2, SMC1A, SMC2, SMC3, SMC4, SPC24, SPC25, SPDL1, STAG1, STAG2, TAOK1, TPR, USO1, WAPL, XPO1, ZW10, ZWILCH, ZWINT.
- CCNB2 is acted on by [catalysis] CDC25B, PKMYT1.
- CCNB2 is functionally linked, without direction, to [same complex, shared input] CDK1.